Organism: Thermus thermophilus (strain ATCC 27634 / DSM 579 / HB8)

Member: Coproheme decarboxylase, gene chdC (TTHA1714), UniProt Q5SHL6, EC 1.3.98.5
  Fe-coproporphyrin III + 2 H2O2 + 2 H(+) => heme b + 2 CO2 + 4 H2O [RHEA:56516]
  Fe-coproporphyrin III + H2O2 + H(+) => harderoheme III + CO2 + 2 H2O [RHEA:57940]
  harderoheme III + H2O2 + H(+) => heme b + CO2 + 2 H2O [RHEA:57944]
  Cofactors: Fe-coproporphyrin III
  Function: Involved in coproporphyrin-dependent heme b biosynthesis. Catalyzes the decarboxylation of Fe-coproporphyrin III (coproheme) to heme b (protoheme IX), the last step of the pathway. The reaction occurs in a stepwise manner with a three-propionate harderoheme intermediate (By similarity). When reconstituted with heme, can generate oxygen using chlorite or hydrogen peroxide as substrate (in vitro), but has very low affinity for hydrogen peroxide and chlorite and extremely low enzyme activity (PubMed:15965735).
  Evidence for the pathway: by sequence model

Pathway: protoheme biosynthesis (porphyrin-containing compound metabolism) in Thermus thermophilus (strain ATCC 27634 / DSM 579 / HB8).
